MNXR120146: reaction in the MetaNetX namespace

Reaction: echinocandin C (MNXM148232) + H(+) (MNXM1) + O2 (MNXM735438) + NADPH (MNXM738702) = echinocandin B (MNXM51791) + NADP(+) (MNXM5) + H2O (WATER)
Mass and charge balanced.
Compounds:
- echinocandin C (MNXM148232; metacycM:CPD-17740), C52H81N7O15, charge 0, SMILES CCCCC/C=C\C/C=C\CCCCCCCC(=O)N[C@H]1C[C@@H](O)[C@@H](O)NC(=O)[C@@H]2[C@@H](O)[C@@H](C)CN2C(=O)[C@H]([C@@H](C)O)NC(=O)[C@H]([C@H](O)CC2=CC=C(O)C=C2)NC(=O)[C@@H]2C[C@@H](O)CN2C(=O)[C@H]([C@@H](C)O)NC1=O
- H(+) (MNXM1; mnx:PROTON), H, charge 1, SMILES [H+]
- O2 (MNXM735438; chebi:15379), O2, charge 0, SMILES O=O
- NADPH (MNXM738702; chebi:57783), C21H26N7O17P3, charge -4, SMILES NC(=O)C1=CN([C@@H]2O[C@H](COP(=O)([O-])OP(=O)([O-])OC[C@H]3O[C@@H](N4C=NC5=C4N=CN=C5N)[C@H](OP(=O)([O-])[O-])[C@@H]3O)[C@@H](O)[C@H]2O)C=CC1
- echinocandin B (MNXM51791; chebi:315018), C52H81N7O16, charge 0, SMILES CCCCC/C=C\C/C=C\CCCCCCCC(=O)N[C@H]1C[C@@H](O)[C@@H](O)NC(=O)[C@@H]2[C@@H](O)[C@@H](C)CN2C(=O)[C@H]([C@@H](C)O)NC(=O)[C@H]([C@H](O)[C@@H](O)C2=CC=C(O)C=C2)NC(=O)[C@@H]2C[C@@H](O)CN2C(=O)[C@H]([C@@H](C)O)NC1=O
- NADP(+) (MNXM5; chebi:58349), C21H25N7O17P3, charge -3, SMILES NC(=O)C1=CC=C[N+]([C@@H]2O[C@H](COP(=O)([O-])OP(=O)([O-])OC[C@H]3O[C@@H](N4C=NC5=C4N=CN=C5N)[C@H](OP(=O)([O-])[O-])[C@@H]3O)[C@@H](O)[C@H]2O)=C1
- H2O (WATER; mnx:WATER), H2O, charge 0, SMILES [H]O[H]

The same reaction in each source database:
- MetaCyc RXN-16508: echinocandin C + NADPH + H+ + dioxygen => echinocandin B + NADP+ + H2O
- ModelSEED rxn40726: NADPH + O2 + H+ + echinocandin C = H2O + NADP + echinocandin B
